OR1L4 (Homo sapiens): relations recorded in Comparative Toxicogenomics Database

OR1L4 is affected by Lactic Acid [PMID 30851411]; paracetamol [PMID 26690555]; valproic acid [PMID 29154799].